Vital role for nitric oxide in intraocular pressure homeostasis
The vital role for nitric oxide in intraocular pressure homeostasis. Ester Reina-Torres, et al. Prog Retin Eye Res. ;83:100922-100922. PMC8160027, F3

Schematic summarizing proposed signaling pathways involved in shear stress-induced regulation of nitric oxide (NO) production by Schlemm’s canal (SC) endothelial cells. Shear stress induces a variety of physiological responses in endothelial cells, with some pathways inducing eNOS activation and NO production. Caveolae and caveolin 1 (CAV1) act as mechanotransducers in SC endothelial cells, initiating and integrating signaling cascades in response to shear stress. CAV1 binds to and negatively regulates endothelial nitric oxide synthase (eNOS), and Hsp90 is necessary for Ca2+-dependent calmodulin-induced eNOS dissociation from CAV1 and for Akt-induced phosphorylation of eNOS. CAT1 and several molecules that regulate intracellular Ca2+ concentration localize in caveolae, enabling efficient and rapid eNOS activation in response to shear stress. The VEGFR/VE-cadherin/PECAM-1 mechanosensory complex regulates eNOS activity and NO production, and VEGFR-2 associates with CAV1 and is localized in endothelial caveolae. PECAM-1 is required for the mechanosensation of shear stress and Src activation, while VE-cadherin enables signal transmission to PI(3)K, which goes on to activate integrins and mediate other signaling pathways (such as Akt and eNOS). The glycocalyx also mediates mechanosensation of shear stress and subsequent downstream eNOS signaling. The Tie2/PI(3)K/Akt signaling pathway regulates shear stress-induced eNOS activity and NO. Finally, PIEZO1 is activated by shear stress, potentially regulating shear stress-induced elevation of intracellular Ca2+ and NO production.

Automatic matches of the figure's words to Homo sapiens gene names (unchecked): CAV1, PIEZO1, CDH5, CTNNB1, SRC, PECAM1
